Organism: Neisseria meningitidis serogroup A / serotype 4A (strain DSM 15465 / Z2491)

Sub-pathway: D-glycero-alpha-D-manno-heptose 7-phosphate and D-glycero-beta-D-manno-heptose 7-phosphate from sedoheptulose 7-phosphate
Step 1 of 1: Phosphoheptose isomerase, gene gmhA (NMA0340), UniProt P0A0Y5, EC 5.3.1.28
  2 D-sedoheptulose 7-phosphate = D-glycero-alpha-D-manno-heptose 7-phosphate + D-glycero-beta-D-manno-heptose 7-phosphate [RHEA:27489]
  Cofactors: Zn(2+)
  Location: Cytoplasm
  Evidence for the pathway: by sequence model

Pathway: D-glycero-D-manno-heptose 7-phosphate biosynthesis (carbohydrate biosynthesis) in Neisseria meningitidis serogroup A / serotype 4A (strain DSM 15465 / Z2491).
